Candidate Homo sapiens genes, from OCR of the figure and alias matching: JAK1, JAK2, JAK3, TYK2, SOAT1, STAT1, STAT2, STAT3, STAT4, STAT6, STAT5A, STAT5B, PPARA, PPARD, PPARG, MS4A1, KRT20, NFKB1, RXRA, RXRB, RXRG

Caption: Mechanism of action of emerging precision therapeutics in recalcitrant overlap syndromes. (A) JAK/STAT Pathway Blockade: In autoreactive T-helper cells, the binding of inflammatory cytokines is abrogated by small-molecule JAK inhibitors (e.g., tofacitinib). By specifically inhibiting JAK1 and JAK2, the subsequent phosphorylation and nuclear translocation of STAT proteins are blocked, thereby halting pro-inflammatory transcription. (B) ADCC-mediated B-Cell Depletion: The chimeric monoclonal antibody rituximab binds specifically to the CD20 transmembrane antigen expressed on B-lymphocytes. This binding recruits effector cells, such as macrophages, to engage the Fc region of the antibody, leading to the destruction of the autoreactive B-cell via antibody-dependent cellular cytotoxicity (ADCC). (C) Anti-inflammatory Transcription via PPAR Agonism: Within hepatocytes and cholangiocytes, dual-acting fibrates (e.g., bezafibrate) enter the nucleus and act as potent agonists for the peroxisome proliferator-activated receptor-alpha (PPAR-α). Upon heterodimerization with the retinoid X receptor (RXR), the complex binds to target DNA sequences to stimulate the transcription of anti-inflammatory proteins while simultaneously exerting transrepression on the classical NF-κB inflammatory signaling pathway. JAK, Janus kinase; STAT, signal transducer and activator of transcription; CD20, cluster of differentiation 20; ADCC, antibody-dependent cellular cytotoxicity; PPAR-α, peroxisome proliferator-activated receptor alpha; RXR, retinoid X receptor; NF-κB, nuclear factor kappa-light-chain-enhancer of activated B cells
Paper: Unraveling immunological heterogeneity in recalcitrant AIH-PBC/PSC overlap syndromes: from molecular crosstalk to precision therapeutics. Zefeng Zhang, et al. Front Immunol. 2026 Apr 30;17(NA). PMC13171588, F3
Pathway figure: Action of emerging precision therapeutics in recalcitrant overlap syndromes
